MNXR110602: UDP-sulfoquinovose:diacylglycerol alpha-D-sulfoquinovosyltransferase

Reaction: UDP + H(+) + a 6-sulfo-alpha-D-quinovosyldiacylglycerol = UDP-alpha-D-6-sulfoquinovose + 1,2-Diacyl-sn-glycerol
Mass and charge balanced.
Compounds:
- UDP (MNXM1102128; chebi:58223), C9H11N2O12P2, charge -3, SMILES O=C1C=CN([C@@H]2O[C@H](COP(=O)([O-])OP(=O)([O-])[O-])[C@@H](O)[C@H]2O)C(=O)N1
- H(+) (MNXM1; mnx:PROTON), H, charge 1, SMILES [H+]
- a 6-sulfo-alpha-D-quinovosyldiacylglycerol (MNXM727051; chebi:131487), C11H15O12S*2, charge -1, SMILES [*]C(=O)OC[C@H](CO[C@H]1O[C@H](CS(=O)(=O)[O-])[C@@H](O)[C@H](O)[C@H]1O)OC([*])=O
- UDP-alpha-D-6-sulfoquinovose (MNXM3379; chebi:60009), C15H21N2O19P2S, charge -3, SMILES O=C1C=CN([C@@H]2O[C@H](COP(=O)([O-])OP(=O)([O-])O[C@H]3O[C@H](CS(=O)(=O)[O-])[C@@H](O)[C@H](O)[C@H]3O)[C@@H](O)[C@H]2O)C(=O)N1
- 1,2-Diacyl-sn-glycerol (MNXM738570; keggC:C00641), C5H6O5*2, charge 0, SMILES [*]C(=O)OCC(CO)OC([*])=O

The same reaction in each source database:
- KEGG R06867 (UDP-sulfoquinovose:diacylglycerol alpha-D-sulfoquinovosyltransferase): UDP-6-sulfoquinovose + 1,2-Diacyl-sn-glycerol <=> Sulfoquinovosyldiacylglycerol + UDP
